Threonine and Lysine Metabolism in Methanosarcina acetivorans C2A
Subsystem of OptFlux repository model iVS941, a genome-scale metabolic model of Methanosarcina acetivorans C2A. It holds 9 reactions and 8 genes.
The model file names no subsystems; reactions are grouped by the subsystem or pathway that their identifiers have in BiGG, VMH, KEGG or MetaCyc, so a group may be only a fragment of its pathway.

1. homoserine dehydrogenase NADPH (HSDy), EC 1.1.1.3
   L Homoserine + Nicotinamide adenine dinucleotide phosphate ⇌ L Aspartate 4 semialdehyde + H + Nicotinamide adenine dinucleotide phosphate reduced  (cytosol)
   Genes: MA_RS13380

2. dihydrodipicolinate synthase (DHDPS)
   L Aspartate 4 semialdehyde + Pyruvate → 2 3 Dihydrodipicolinate + H + 2 H2O  (cytosol)
   Genes: dapA

3. dihydrodipicolinate reductase NADPH (DHDPRy), EC 1.3.1.26
   2 3 Dihydrodipicolinate + H + Nicotinamide adenine dinucleotide phosphate reduced → Nicotinamide adenine dinucleotide phosphate + 2 3 4 5 Tetrahydrodipicolinate  (cytosol)
   Genes: dapB

4. diaminopimelate dehydrogenase (DAPDH)
   2 H + Nicotinamide adenine dinucleotide phosphate reduced + Ammonium + 2 3 4 5 Tetrahydrodipicolinate → meso 2 6 Diaminoheptanedioate + Nicotinamide adenine dinucleotide phosphate  (cytosol)

5. diaminopimelate decarboxylase (DAPDC), EC 4.1.1.20
   meso 2 6 Diaminoheptanedioate + H → CO2 + L Lysine  (cytosol)
   Genes: lysA

6. lysine 2 3 aminomutase (LYSAM), EC 5.4.3.2
   L Lysine ⇌ 3S 3 6 Diaminohexanoate  (cytosol)
   Genes: kamA

7. beta lysine acetyltransferase (BLAT)
   3S 3 6 Diaminohexanoate + Acetyl CoA → Coenzyme A + H + N epsilon acetyl beta lysine  (cytosol)
   Genes: ablB

8. homoserine kinase (HSK), EC 2.7.1.39
   ATP + L Homoserine → ADP + H + O Phospho L homoserine  (cytosol)

9. threonine synthase (THRS), EC 4.2.3.1
   H2O + O Phospho L homoserine → Phosphate + L Threonine  (cytosol)
   Genes: MA_RS17200 or thrC